Possible Homo sapiens genes, matched automatically to the figure's text: NEFL, NAPG, ATOX1, TAC1, SCGN, UBE2V1, CALB2, ARPC4, SYNM, TPM1, ANXA7, CNN1, VAMP2, PTPRN, DCTN2

Caption: Ingenuity pathway analysis (IPA). IPA shows the relationships between altered miRNAs in the myenteric plexus (MP) of the large intestine (LI) from pre-symptomatic (ps)A30P mice compared with wild type (WT) controls and their target proteins. IPA functional pathway analysis was used to predict the top transcriptional regulators from differentially expressed proteins in murine PD models. miRNA target (protein) filter pairing analysis was done in order to identify co-regulated miRNAs/target pairs. We identified 77 protein-miRNA interactions which involved 25 dysregulated proteins and 31 miRNAs and eight protein-protein interactions. These predictions are based on Ingenuity Pathway Knowledge Base (IPKB). Nefl is targeted by let 7i-5p, miR-10a-5p, miR-22-3p, miR-23a-3p, miR-30c-5p, miR-99a-5p, miR-125a-5p, miR-126-3p, miR-126-5p, and miR-181a-5p; Vamp2 is targeted by let-7i-5p, miR-10a-5p, miR-22-3p, miR-30c-5p, miR-99a-5p, miR-135a-5p, miR-338-3p, miR-350-3p, miR-377-3p, and miR-495-3p; Calb2 is targeted by miR-17-5p, miR-22-3p, miR-30c-5p, and miR-495-3p
Paper: Parkinson mice show functional and molecular changes in the gut long before motoric disease onset. Manuela Gries, et al. Mol Neurodegener. 2021;16:34. PMC8170976, F9
Pathway figure: Parkinson mice show functional and molecular changes in the gut long before motoric disease onset
